MNXR159591: 1-O-Methyl-Beta-D-glucuronidase

Reaction: 1-O-methyl-Beta-D-glucuronate (MNXM1093357) + H2O (WATER) = D-glucuronate (MNXM1105765) + methanol (MNXM729799)
Not balanced or not checked.
Compounds:
- 1-O-methyl-Beta-D-glucuronate (MNXM1093357; biggM:metglcur)
- H2O (WATER; mnx:WATER), H2O, charge 0, SMILES [H]O[H]
- D-glucuronate (MNXM1105765; chebi:58720), C6H9O7, charge -1, SMILES O=C([O-])[C@H]1OC(O)[C@H](O)[C@@H](O)[C@@H]1O
- methanol (MNXM729799; chebi:17790), CH4O, charge 0, SMILES [H]OC([H])([H])[H]

The same reaction in each source database:
- BiGG METGLCUR (1-O-Methyl-Beta-D-glucuronidase): D-Glucuronate + Methanol = H2O H2O + 1-O-methyl-Beta-D-glucuronate
